kctd12.1 (ZFIN:ZDB-GENE-030902-5)
Organism: Danio rerio
Type: Gene Ontology causal activity model

Annotated activities:
- kctd12.1 acts causally upstream of or within habenula development [mutant phenotype: PMID 21734278]
- kctd12.1 acts causally upstream of or within regulation of dendrite morphogenesis [genetic interaction: PMID 21734278]
- kctd12.1 has protein binding; input ulk2 [physical interaction: PMID 25329151]